MNXR185741: reaction in the MetaNetX namespace

Reaction: S-adenosyl-L-homocysteine (MNXM1102167) + H(+) (MNXM1) + 1,5-dibromo-2-(2,4-dibromophenoxy)-3-methoxybenzene (MNXM818678) = S-adenosyl-L-methionine (MNXM1363767) + 3,5-dibromo-2-(2,4-dibromophenoxy)phenol (MNXM818682)
Mass and charge balanced.
Compounds:
- S-adenosyl-L-homocysteine (MNXM1102167; chebi:57856), C14H20N6O5S, charge 0, SMILES NC1=NC=NC2=C1N=CN2[C@@H]1O[C@H](CSCC[C@H]([NH3+])C(=O)[O-])[C@@H](O)[C@H]1O
- H(+) (MNXM1; mnx:PROTON), H, charge 1, SMILES [H+]
- 1,5-dibromo-2-(2,4-dibromophenoxy)-3-methoxybenzene (MNXM818678; metacycM:CPD-20556), C13H8Br4O2, charge 0, SMILES COC1=C(OC2=C(Br)C=C(Br)C=C2)C(Br)=CC(Br)=C1
- S-adenosyl-L-methionine (MNXM1363767; chebi:59789), C15H23N6O5S, charge 1, SMILES C[S+](CC[C@H]([NH3+])C(=O)[O-])C[C@H]1O[C@@H](N2C=NC3=C2N=CN=C3N)[C@H](O)[C@@H]1O
- 3,5-dibromo-2-(2,4-dibromophenoxy)phenol (MNXM818682; chebi:234389), C12H6Br4O2, charge 0, SMILES OC1=CC(Br)=CC(Br)=C1OC1=C(Br)C=C(Br)C=C1
EC numbers: 2.1.1

The same reaction in each source database:
- MetaCyc RXN-19106: S-adenosyl-L-methionine + 3,5-dibromo-2-(2,4-dibromophenoxy)phenol => S-adenosyl-L-homocysteine + 1,5-dibromo-2-(2,4-dibromophenoxy)-3-methoxybenzene
- ModelSEED rxn44461: S-Adenosyl-L-methionine + 3,5-dibromo-2-(2,4-dibromophenoxy)phenol = S-Adenosyl-homocysteine + H+ + 1,5-dibromo-2-(2,4-dibromophenoxy)-3-methoxybenzene
